VMA21 (VMA21 vacuolar H+-ATPase homolog (S. cerevisiae))
Signalling relations curated in SPIKE. Organism: Homo sapiens.

Interacts with: PRKAB1 (IP) [PMID 17353931]; HLA-B (IP) [PMID 17353931]; IKBKE (IP) [PMID 17353931]